diethyl malate
Drosophila melanogaster, Comparative Toxicogenomics Database, MeSH C058705

Interactions in context:
- FS(1)H protein results in increased susceptibility to diethyl malate (PMID 27233051)
